Reaction: beta-nicotinamide D-riboside (MNXM1101283) + Reduced 2,6-Dichlorophenolindophenol (MNXM3706) = H(+) (MNXM1) + 2,6-dichloroindophenol (MNXM4271) + 1-(beta-D-ribofuranosyl)-1,4-dihydronicotinamide (MNXM6592)
Mass and charge balanced.
Compounds:
- beta-nicotinamide D-riboside (MNXM1101283; chebi:15927), C11H15N2O5, charge 1, SMILES NC(=O)C1=C[N+]([C@@H]2O[C@H](CO)[C@@H](O)[C@H]2O)=CC=C1
- Reduced 2,6-Dichlorophenolindophenol (MNXM3706; chebi:179421), C12H9Cl2NO2, charge 0, SMILES OC1=CC=C(NC2=CC(Cl)=C(O)C(Cl)=C2)C=C1
- H(+) (MNXM1; mnx:PROTON), H, charge 1, SMILES [H+]
- 2,6-dichloroindophenol (MNXM4271; chebi:945), C12H7Cl2NO2, charge 0, SMILES O=C1C(Cl)=CC(=NC2=CC=C(O)C=C2)C=C1Cl
- 1-(beta-D-ribofuranosyl)-1,4-dihydronicotinamide (MNXM6592; chebi:55458), C11H16N2O5, charge 0, SMILES NC(=O)C1=CN([C@@H]2O[C@H](CO)[C@@H](O)[C@H]2O)C=CC1

The same reaction in each source database:
- SABIO-RK: 2,6-Dichloroindophenol + 1-(beta-D-Ribofuranosyl)-1,4-dihydronicotinamide = N-Ribosylnicotinamide + Reduced 2,6-dichlorophenolindophenol

Names: ribosyldihydronicotinamide dehydrogenase (quinone)
EC numbers: 1.10.5.1 (ribosyldihydronicotinamide dehydrogenase (quinone))
Source identifiers: SABIO-RK 15039
MetaNetX MNXR172824
